# Telomerase catalytic core complex
Organism: Mus musculus
Complex Portal accession: CPX-19
Assembly: Homodimer

A ribonucleoprotein complex essential for the replication of chromosome termini in most eukaryotes. Catalytic component of the teleromerase holoenzyme complex whose main activity is the elongation of telomeres. Acts as a reverse transcriptase that adds simple sequence repeats to chromosome ends by copying a template sequence within the RNA component of the enzyme. Catalyzes the RNA-dependent extension of 3'-chromosomal termini with the 6-nucleotide telomeric repeat unit, 5'-TTAGGG-3'. The catalytic cycle involves primer binding, primer extension and either release of product once the template boundary has been reached or nascent product translocation followed by further extension. Overexpressed telomerase results in telomere lengthening which may lead to cell immortalization and cancer cell pathogenesis.

Gene Ontology: telomere maintenance via recombination (GO:0000722); telomere maintenance via telomerase (GO:0007004); telomerase catalytic core complex (GO:0000333); telomerase activity (GO:0003720)

Components:
Tert (Telomerase reverse transcriptase, UniProt O70372), 2 copies
RNA URS00004A29D0_10090, 2 copies

Disease: Causes a range of cancers when overexpressed.; Aplastic anemia (AA) [MIM:609135]: A form of anemia in which the bone marrow fails to produce adequate numbers of peripheral blood elements. It is characterized by peripheral pancytopenia and marrow hypoplasia.; Idiopathic pulmonary fibrosis [MIM:178500]: A lung disease characterized by shortness of breath, radiographically evident diffuse pulmonary infiltrates, and varying degrees of inflammation and fibrosis on biopsy. In some cases, the disorder can be rapidly progressive and characterized by sequential acute lung injury with subsequent scarring and end-stage lung disease.; Dyskeratosis congenita: A group of rare multisystem disorders caused by defective telomere maintenance. Clinical features are highly variable and include bone marrow failure, predisposition to malignancy, and pulmonary and hepatic fibrosis. The classic clinical triad of abnormal skin pigmentation, leukoplakia, and nail dystrophy is not always observed. Other features include premature graying of the hair, aplastic anemia, low platelets, osteoporosis, epiphora, dental abnormalities and testicular atrophy, among others. Early mortality is often associated with bone marrow failure, infections, fatal pulmonary complications, or malignancy.
EC: 2.7.7.49
Evidence: biological system reconstruction evidence based on orthology evidence used in manual assertion (ECO:0005544)
References: PMID 22057212, PMID 11432839